RBM22: innate immunity interactions
Curated in InnateDB. Organism: Homo sapiens.

- SUZ12 physically associates with RBM22 (physical association). anti bait coimmunoprecipitation, epithelial cell, prostate gland, PMID 24457600